L-threonine biosynthesis in Lactococcus lactis subsp. lactis (strain IL1403) (Streptococcus lactis)

Class: Amino-acid biosynthesis

Sub-pathway: L-threonine from L-aspartate
Step 3 of 5: Homoserine dehydrogenase, gene hom (LL1159), UniProt Q9CGD8, EC 1.1.1.3
  L-aspartate 4-semialdehyde + NADPH + H(+) => L-homoserine + NADP(+) [RHEA:15761]
  L-aspartate 4-semialdehyde + NADH + H(+) => L-homoserine + NAD(+) [RHEA:15757]
  Cofactors: a metal cation
  Function: Catalyzes the conversion of L-aspartate-beta-semialdehyde (L-Asa) to L-homoserine (L-Hse), the third step in the biosynthesis of threonine and methionine from aspartate.
  Evidence for the pathway: by similarity
Step 4 of 5: Homoserine kinase, gene thrB (LL1160), UniProt Q9CGD7, EC 2.7.1.39
  L-homoserine + ATP = O-phospho-L-homoserine + ADP + H(+) [RHEA:13985]
  Location: Cytoplasm
  Function: Catalyzes the ATP-dependent phosphorylation of L-homoserine to L-homoserine phosphate.
  Evidence for the pathway: by sequence model
